# Acylation: reactions of human microbiome metabolites

Source: MiMeDB, the Microbial Metabolites Database

## Reactions (main precursor => main product)
LPA(15:0/0:0) => PA(15:0/10:0(3-OH)); enzyme: 1-acyl-sn-glycerol-3-phosphate acyltransferase; found in 1 microbe, among them Escherichia coli; source PathBank
(S)-3-hydroxylauroyl-CoA => PA(15:0/12:0(3-OH)); enzyme: 1-acyl-sn-glycerol-3-phosphate acyltransferase; found in 1 microbe, among them Escherichia coli; source PathBank
LPA(15:0/0:0) => PA(15:0/12:0(3-OH)); enzyme: 1-acyl-sn-glycerol-3-phosphate acyltransferase; found in 1 microbe, among them Escherichia coli; source PathBank
(S)-3-hydroxydecanoyl-CoA => PA(15:0cycw5/10:0(3-OH)); enzyme: 1-acyl-sn-glycerol-3-phosphate acyltransferase; found in 1 microbe, among them Escherichia coli; source PathBank
LysoPA(15:0cycw5/0:0) => PA(15:0cycw5/10:0(3-OH)); enzyme: 1-acyl-sn-glycerol-3-phosphate acyltransferase; found in 1 microbe, among them Escherichia coli; source PathBank
1-hexadecanoyl-sn-glycerol 3-phosphate => PA(16:0/10:0(3-OH)); enzyme: 1-acyl-sn-glycerol-3-phosphate acyltransferase; found in 1 microbe, among them Escherichia coli; source PathBank
(S)-3-Hydroxytetradecanoyl-CoA => PA(16:0/14:0(3-OH)); enzyme: 1-acyl-sn-glycerol-3-phosphate acyltransferase; found in 1 microbe, among them Escherichia coli; source PathBank
1-hexadecanoyl-sn-glycerol 3-phosphate => PA(16:0/14:0(3-OH)); enzyme: 1-acyl-sn-glycerol-3-phosphate acyltransferase; found in 1 microbe, among them Escherichia coli; source PathBank
(S)-3-Hydroxytetradecanoyl-CoA => PA(16:1(9Z)/14:0(3-OH)); enzyme: 1-acyl-sn-glycerol-3-phosphate acyltransferase; found in 1 microbe, among them Escherichia coli; source PathBank
LPA(16:1(9Z)/0:0) => PA(16:1(9Z)/14:0(3-OH)); enzyme: 1-acyl-sn-glycerol-3-phosphate acyltransferase; found in 1 microbe, among them Escherichia coli; source PathBank
(S)-3-hydroxydecanoyl-CoA => PA(17:0cycw7/10:0(3-OH)); enzyme: 1-acyl-sn-glycerol-3-phosphate acyltransferase; found in 1 microbe, among them Escherichia coli; source PathBank
LysoPA(17:0cycw7/0:0) => PA(17:0cycw7/10:0(3-OH)); enzyme: 1-acyl-sn-glycerol-3-phosphate acyltransferase; found in 1 microbe, among them Escherichia coli; source PathBank
(S)-3-hydroxylauroyl-CoA => PA(17:0cycw7/12:0(3-OH)); enzyme: 1-acyl-sn-glycerol-3-phosphate acyltransferase; found in 1 microbe, among them Escherichia coli; source PathBank
LysoPA(17:0cycw7/0:0) => PA(17:0cycw7/12:0(3-OH)); enzyme: 1-acyl-sn-glycerol-3-phosphate acyltransferase; found in 1 microbe, among them Escherichia coli; source PathBank
Isononadecanoyl-CoA => PA(17:0cycw7/i-19:0); enzyme: 1-acyl-sn-glycerol-3-phosphate acyltransferase; found in 1 microbe; source PathBank
LysoPA(17:0cycw7/0:0) => PA(17:0cycw7/i-19:0); enzyme: 1-acyl-sn-glycerol-3-phosphate acyltransferase; found in 1 microbe, among them Escherichia coli; source PathBank
LPA(18:1(9Z)/0:0) => PA(18:1(9Z)/12:0(3-OH)); enzyme: 1-acyl-sn-glycerol-3-phosphate acyltransferase; found in 1 microbe, among them Escherichia coli; source PathBank
(S)-3-hydroxydecanoyl-CoA => PA(19:0cycw7/10:0(3-OH)); enzyme: 1-acyl-sn-glycerol-3-phosphate acyltransferase; found in 1 microbe, among them Escherichia coli; source PathBank
LysoPA(19:0cycw7/0:0) => PA(19:0cycw7/10:0(3-OH)); enzyme: 1-acyl-sn-glycerol-3-phosphate acyltransferase; found in 1 microbe, among them Escherichia coli; source PathBank
(S)-3-hydroxylauroyl-CoA => PA(19:0cycw7/12:0(3-OH)); enzyme: 1-acyl-sn-glycerol-3-phosphate acyltransferase; found in 1 microbe, among them Escherichia coli; source PathBank
LysoPA(19:0cycw7/0:0) => PA(19:0cycw7/12:0(3-OH)); enzyme: 1-acyl-sn-glycerol-3-phosphate acyltransferase; found in 1 microbe, among them Escherichia coli; source PathBank
Glycerol 3-phosphate => LysoPA(i-19:0/0:0); enzyme: Glycerol-3-phosphate acyltransferase; found in 1 microbe, among them Escherichia coli; source PathBank
(S)-3-hydroxydecanoyl-CoA => PA(i-19:0/10:0(3-OH)); enzyme: 1-acyl-sn-glycerol-3-phosphate acyltransferase; found in 1 microbe, among them Escherichia coli; source PathBank
LysoPA(i-19:0/0:0) => PA(i-19:0/10:0(3-OH)); enzyme: 1-acyl-sn-glycerol-3-phosphate acyltransferase; found in 1 microbe, among them Escherichia coli; source PathBank
decanoyl-CoA => PA(i-19:0/10:0); enzyme: 1-acyl-sn-glycerol-3-phosphate acyltransferase; found in 1 microbe, among them Escherichia coli; source PathBank
LysoPA(i-19:0/0:0) => PA(i-19:0/10:0); enzyme: 1-acyl-sn-glycerol-3-phosphate acyltransferase; found in 1 microbe, among them Escherichia coli; source PathBank
(S)-3-hydroxylauroyl-CoA => PA(i-19:0/12:0(3-OH)); enzyme: 1-acyl-sn-glycerol-3-phosphate acyltransferase; found in 1 microbe, among them Escherichia coli; source PathBank
LysoPA(i-19:0/0:0) => PA(i-19:0/12:0(3-OH)); enzyme: 1-acyl-sn-glycerol-3-phosphate acyltransferase; found in 1 microbe, among them Escherichia coli; source PathBank
Lauroyl-CoA => PA(i-19:0/12:0); enzyme: 1-acyl-sn-glycerol-3-phosphate acyltransferase; found in 1 microbe, among them Escherichia coli; source PathBank
LysoPA(i-19:0/0:0) => PA(i-19:0/12:0); enzyme: 1-acyl-sn-glycerol-3-phosphate acyltransferase; found in 1 microbe, among them Escherichia coli; source PathBank
(S)-3-Hydroxytetradecanoyl-CoA => PA(i-19:0/14:0(3-OH)); enzyme: 1-acyl-sn-glycerol-3-phosphate acyltransferase; found in 1 microbe, among them Escherichia coli; source PathBank
LysoPA(i-19:0/0:0) => PA(i-19:0/14:0(3-OH)); enzyme: 1-acyl-sn-glycerol-3-phosphate acyltransferase; found in 1 microbe, among them Escherichia coli; source PathBank
Tetradecanoyl-CoA => PA(i-19:0/14:0); enzyme: 1-acyl-sn-glycerol-3-phosphate acyltransferase; found in 1 microbe, among them Escherichia coli; source PathBank
LysoPA(i-19:0/0:0) => PA(i-19:0/14:0); enzyme: 1-acyl-sn-glycerol-3-phosphate acyltransferase; found in 1 microbe, among them Escherichia coli; source PathBank
Isononadecanoyl-CoA => PA(i-19:0/i-19:0); enzyme: 1-acyl-sn-glycerol-3-phosphate acyltransferase; found in 1 microbe, among them Escherichia coli; source PathBank
LysoPA(i-19:0/0:0) => PA(i-19:0/i-19:0); enzyme: 1-acyl-sn-glycerol-3-phosphate acyltransferase; found in 1 microbe, among them Escherichia coli; source PathBank
9,10-Methylenetetradecanoyl-CoA => PA(15:0cycw5/15:0cycw5); enzyme: 1-acyl-sn-glycerol-3-phosphate acyltransferase; found in 1 microbe, among them Escherichia coli; source PathBank
LysoPA(15:0cycw5/0:0) => PA(15:0cycw5/15:0cycw5); enzyme: 1-acyl-sn-glycerol-3-phosphate acyltransferase; found in 1 microbe, among them Escherichia coli; source PathBank
LPA(14:0/0:0) => PA(14:0/15:0cycw5); enzyme: 1-acyl-sn-glycerol-3-phosphate acyltransferase; found in 1 microbe, among them Escherichia coli; source PathBank
Tetradecanoyl-CoA => PA(15:0cycw5/14:0); enzyme: 1-acyl-sn-glycerol-3-phosphate acyltransferase; found in 1 microbe, among them Escherichia coli; source PathBank
palmitoyl-CoA => PA(15:0cycw5/16:0); enzyme: 1-acyl-sn-glycerol-3-phosphate acyltransferase; found in 1 microbe, among them Escherichia coli; source PathBank
LPA(18:1(9Z)/0:0) => PA(18:1(9Z)/19:0cycw7); enzyme: 1-acyl-sn-glycerol-3-phosphate acyltransferase; found in 1 microbe, among them Escherichia coli; source PathBank
1-hexadecanoyl-sn-glycerol 3-phosphate => PA(16:0/15:0cycw5); enzyme: 1-acyl-sn-glycerol-3-phosphate acyltransferase; found in 1 microbe, among them Escherichia coli; source PathBank
palmitoyl-CoA => PA(19:0cycw7/16:0); enzyme: 1-acyl-sn-glycerol-3-phosphate acyltransferase; found in 1 microbe, among them Escherichia coli; source PathBank
1-hexadecanoyl-sn-glycerol 3-phosphate => PA(16:0/19:0cycw7); enzyme: 1-acyl-sn-glycerol-3-phosphate acyltransferase; found in 1 microbe, among them Escherichia coli; source PathBank
oleoyl-CoA => PA(19:0cycw7/18:1(9Z)); enzyme: 1-acyl-sn-glycerol-3-phosphate acyltransferase; found in 1 microbe, among them Escherichia coli; source PathBank
11,12-Methyleneoctadecanoyl-CoA => PA(19:0cycw7/19:0cycw7); enzyme: 1-acyl-sn-glycerol-3-phosphate acyltransferase; found in 1 microbe, among them Escherichia coli; source PathBank
LPA(10:0/0:0) => PA(10:0/17:0cycw7); enzyme: 1-acyl-sn-glycerol-3-phosphate acyltransferase; found in 1 microbe, among them Escherichia coli; source PathBank
(S)-3-hydroxylauroyl-CoA => PA(12:0(3-OH)/12:0(3-OH)); enzyme: 1-acyl-sn-glycerol-3-phosphate acyltransferase; found in 1 microbe, among them Escherichia coli; source PathBank
Lauroyl-CoA => PA(12:0(3-OH)/12:0); enzyme: 1-acyl-sn-glycerol-3-phosphate acyltransferase; found in 1 microbe, among them Escherichia coli; source PathBank
(S)-3-hydroxylauroyl-CoA => PA(12:0/12:0(3-OH)); enzyme: 1-acyl-sn-glycerol-3-phosphate acyltransferase; found in 1 microbe, among them Escherichia coli; source PathBank
LPA(12:0/0:0) => PA(12:0/17:0cycw7); enzyme: 1-acyl-sn-glycerol-3-phosphate acyltransferase; found in 1 microbe, among them Escherichia coli; source PathBank
(S)-3-Hydroxytetradecanoyl-CoA => PA(14:0(3-OH)/14:0(3-OH)); enzyme: 1-acyl-sn-glycerol-3-phosphate acyltransferase; found in 1 microbe, among them Escherichia coli; source PathBank
Tetradecanoyl-CoA => PA(14:0(3-OH)/14:0); enzyme: 1-acyl-sn-glycerol-3-phosphate acyltransferase; found in 1 microbe, among them Escherichia coli; source PathBank
palmitoyl-CoA => PA(14:0(3-OH)/16:0); enzyme: 1-acyl-sn-glycerol-3-phosphate acyltransferase; found in 1 microbe, among them Escherichia coli; source PathBank
(S)-3-Hydroxytetradecanoyl-CoA => PA(14:0/14:0(3-OH)); enzyme: 1-acyl-sn-glycerol-3-phosphate acyltransferase; found in 1 microbe, among them Escherichia coli; source PathBank
(S)-3-Hydroxytetradecanoyl-CoA => PA(15:0/14:0(3-OH)); enzyme: 1-acyl-sn-glycerol-3-phosphate acyltransferase; found in 1 microbe, among them Escherichia coli; source PathBank
decanoyl-CoA => PA(17:0cycw7/10:0); enzyme: 1-acyl-sn-glycerol-3-phosphate acyltransferase; found in 1 microbe, among them Escherichia coli; source PathBank
Lauroyl-CoA => PA(17:0cycw7/12:0); enzyme: 1-acyl-sn-glycerol-3-phosphate acyltransferase; found in 1 microbe, among them Escherichia coli; source PathBank
Glycerol 3-phosphate => LysoPA(19:0cycw8/0:0); enzyme: Glycerol-3-phosphate acyltransferase; found in 1 microbe, among them Escherichia coli; source PathBank
decanoyl-CoA => PA(19:0cycw8/10:0); enzyme: 1-acyl-sn-glycerol-3-phosphate acyltransferase; found in 1 microbe, among them Escherichia coli; source PathBank
9,10-Methylenehexadecanoyl-CoA => PA(i-19:0/17:0cycw7); enzyme: 1-acyl-sn-glycerol-3-phosphate acyltransferase; found in 1 microbe; source PathBank
11,12-Methyleneoctadecanoyl-CoA => PA(i-19:0/19:0cycw7); enzyme: 1-acyl-sn-glycerol-3-phosphate acyltransferase; found in 1 microbe, among them Escherichia coli; source PathBank
Glycerol 3-phosphate => LPA(10:0/0:0); enzyme: Glycerol-3-phosphate O-acyltransferase 1; found in 1 microbe; source PathBank
decanoyl-CoA => PA(10:0/10:0); enzyme: 1-acyl-sn-glycerol-3-phosphate acyltransferase; found in 1 microbe; source PathBank
Lauroyl-CoA => PA(10:0/12:0); enzyme: 1-acyl-sn-glycerol-3-phosphate acyltransferase; found in 1 microbe; source PathBank
LysoPC(10:0) => PC(10:0/10:0); enzyme: Ale1p acyltransferase; found in 1 microbe; source PathBank
LysoPC(16:1(11Z)/0:0) => PC(16:1(11Z)/16:1(11Z)); enzyme: Ale1p acyltransferase; found in 1 microbe; source PathBank
LysoPC(18:2(9Z,11Z)/0:0) => PC(18:2(9Z,11Z)/18:2(9Z,11Z)); enzyme: Ale1p acyltransferase; found in 1 microbe; source PathBank
Glycerol 3-phosphate => Coenzyme A; enzyme: Glycerol-3-phosphate O-acyltransferase 1; found in 1 microbe
Glycerol 3-phosphate => CoA; enzyme: Glycerol-3-phosphate acyltransferase; found in 184 microbes, among them Aeromonas hydrophila, Shewanella sp. ANA-3, Escherichia coli, Yersinia enterocolitica, Mycobacterium bovis, Shewanella sp. W3-18-1, Shewanella amazonensis, Shewanella baltica, Actinobacillus pleuropneumoniae, Shewanella loihica, Yersinia pestis, Enterobacter sp. 638, mendocina, Shewanella putrefaciens, Vibrio cholerae, Mycobacterium tuberculosis, Haemophilus influenzae, Pseudomonas putida, Klebsiella pneumoniae, Pseudomonas aeruginosa, Actinobacillus succinogenes, pseudotuberculosis, Shewanella sediminis, Serratia proteamaculans, Shewanella pealeana, Salmonella enterica, Shewanella halifaxensis, Xylella fastidiosa, Shewanella woodyi, Mycobacterium marinum, Shigella boydii, Proteus mirabilis, Alteromonas mediterranea, Vibrio fischeri, Aliivibrio salmonicida, Escherichia fergusonii, Vibrio splendidus, Shewanella piezotolerans, Haemophilus parasuis, Mycobacterium leprae, Pseudomonas fluorescens, Candidatus Hamiltonella defensa, Edwardsiella ictaluri, Pectobacterium carotovorum, Shigella flexneri, Shewanella frigidimarina, Shewanella sp. MR-4, Shewanella sp. MR-7, Haemophilus somnus, Shewanella denitrificans, Pseudoalteromonas atlantica, Pseudomonas entomophila, Baumannia cicadellinicola, Sodalis glossinidius, Shigella dysenteriae, Pseudoalteromonas haloplanktis, Shigella sonnei, psychrerythraea, Pseudomonas syringae, Pectobacterium atrosepticum, Vibrio vulnificus; source RHEA
Dihydroxyacetone phosphate => CoA; enzyme: Glycerol-3-phosphate O-acyltransferase 1; found in 2 microbes, among them Saccharomyces cerevisiae; source RHEA
UDP-3-O-(3-Hydroxytetradecanoyl)-D-glucosamine => UDP-2,3-Bis(3-hydroxytetradecanoyl)glucosamine; enzyme: UDP-3-O-(3-hydroxymyristoyl)glucosamine N-acyltransferase; found in 24 microbes, among them Salmonella enterica, Escherichia coli, Yersinia enterocolitica, Yersinia pestis, Shigella flexneri, Sodalis glossinidius, Shigella boydii, Shigella dysenteriae, Shigella sonnei, Candidatus Blochmannia pennsylvanicus, pseudotuberculosis, Pectobacterium atrosepticum, Photorhabdus luminescens, Candidatus Blochmannia floridanus, Wigglesworthia glossinidia; source RHEA
Sphingosine => Hydrogen Ion; enzyme: Sphingosine N-acyltransferase LAG1; found in 4 microbes, among them Saccharomyces cerevisiae, Schizosaccharomyces pombe; source RHEA
beta-D-GlcNAc-(1->4)-Mur2Ac(oyl-L-Ala-D-isoglutaminyl-L-Lys-(N(6)-Gly)-D-Ala-D-Ala)-di-trans,octa-cis-undecaprenyl diphosphate => MurNAc-L-Ala-D-isoglutaminyl-L-Lys-(N(6)-tri-Gly)-D-Ala-D-Ala-diphospho-di-trans,octa-cis-undecaprenyl-GlcNAc; enzyme: Aminoacyltransferase FemA; found in 12 microbes, among them Staphylococcus aureus, Staphylococcus epidermidis; source RHEA
MurNAc-L-Ala-D-isoglutaminyl-L-Lys-(N(6)-tri-Gly)-D-Ala-D-Ala-diphospho-di-trans,octa-cis-undecaprenyl-GlcNAc => MurNAc-L-Ala-D-isoglutaminyl-L-Lys-(N(6)-penta-Gly)-D-Ala-D-Ala-diphospho-di-trans,octa-cis-undecaprenyl-GlcNAc; enzyme: Aminoacyltransferase FemB; found in 12 microbes, among them Staphylococcus aureus, Staphylococcus epidermidis; source RHEA
Lanosterin => CoA; enzyme: Sterol O-acyltransferase 1; found in 1 microbe, among them Saccharomyces cerevisiae; source RHEA